# KDM4C (lysine demethylase 4C)

Organism: Homo sapiens
Source: TRRUST v2
Content: regulatory links found by sentence-based text mining and checked by hand

Activated targets (1):
- JAG1 (jagged canonical Notch ligand 1): PMID 23698634
